Deconstructing feedback-signaling networks to improve anticancer therapy with mTORC1 inhibitors
Deconstructing feedback-signaling networks to improve anticancer therapy with mTORC1 inhibitors. Arkaitz Carracedo, et al. Cell Cycle. ;7(24):3805-3809. PMC3130531, F1

Drug combinations that would target the mTORC1 pathway with the concomitant inhibition of mTORC1-feedback loops. Detailed information about each compound can be found in the text. Components of the different signaling cascades are represented in closed boxes and the different families of inhibitors in open boxes.

Possible Homo sapiens genes, matched automatically to the figure's text: MAPK8, MAPK3, MAPK14, PIK3CG, MTOR, AKT2, MAPK11, PIK3R5, RICTOR, PIK3R6, AKT1, MAPK13, MAPK12, PIK3R3, MAPK1, MAPKAP1, PIK3R4, MLST8, PIK3CA, MAPK10, PIK3CB, AKT3, RPS6KB1, RPTOR, MAPK9, PIK3CD
